Curated chemical-gene interactions, Comparative Toxicogenomics Database
Organism: Mus musculus

The compound results in increased expression of mRNA:
- Cd36 (PMID 17143554)

The compound affects the metabolism of protein:
- Keap1 (PMID 18785192)

Interactions in context:
- the compound inhibits the reaction [tanshinone results in decreased expression of CD36 mRNA] (PMID 20854809)
- tanshinone inhibits the reaction [the compound results in increased expression of CD36 mRNA] (PMID 20854809)
- the compound affects the localization of and results in increased activity of NFE2L2 protein (PMID 18785192)
- the compound inhibits the reaction [Lipopolysaccharides results in increased expression of NOS2 mRNA] (PMID 12031542, 17891158)
- the compound inhibits the reaction [Lipopolysaccharides results in increased expression of NOS2 protein] (PMID 12031542, 17891158)
- the compound binds to and results in increased activity of PPARG protein (PMID 17891158)
- the compound inhibits the reaction [Lipopolysaccharides results in increased expression of PTGS2 mRNA] (PMID 12031542)
- the compound inhibits the reaction [Lipopolysaccharides results in increased expression of PTGS2 protein] (PMID 12031542)
- SEPHS2 protein affects the abundance of the compound (PMID 21669866)
- [SEPHS2 protein co-treated with Sodium Selenite] affects the abundance of the compound (PMID 21669866)
- the compound inhibits the reaction [Methamphetamine results in decreased expression of SLC6A3 protein] (PMID 18946735)

Effects on cell and tissue processes:
- the compound affects glutathione metabolic process, in Keratinocytes, Cell Line, Tumor (PMID 26513129)
- [the compound affects glutathione metabolic process] which results in decreased abundance of Glutathione, in Keratinocytes, Cell Line, Tumor (PMID 26513129)
- the compound results in increased mitochondrial fusion, in Embryo, Mammalian, Fibroblasts (PMID 20678484)
- [MFN1 protein co-treated with MFN2 protein] affects the reaction [the compound results in increased mitochondrial fusion], in Embryo, Mammalian, Fibroblasts (PMID 20678484)
- OPA1 protein affects the reaction [the compound results in increased mitochondrial fusion], in Embryo, Mammalian, Fibroblasts (PMID 20678484)
- the compound affects mitochondrion organization, in Embryo, Mammalian, Fibroblasts (PMID 20678484)
- [MFN1 protein co-treated with MFN2 protein] affects the reaction [the compound affects mitochondrion organization], in Embryo, Mammalian, Fibroblasts (PMID 20678484)
- OPA1 protein affects the reaction [the compound affects mitochondrion organization], in Embryo, Mammalian, Fibroblasts (PMID 20678484)
- the compound affects reactive oxygen species metabolic process, in Keratinocytes, Cell Line, Tumor (PMID 26513129)
- [the compound affects reactive oxygen species metabolic process] which results in increased abundance of Reactive Oxygen Species, in Keratinocytes, Cell Line, Tumor (PMID 26513129)

Compound: 15-deoxyprostaglandin J2 (MeSH C477819)
